Regulated entity: ELK1
Type: protein
Organism: Homo sapiens
Identifier: P19419
Protein name: ETS domain-containing protein Elk-1

Curated causal relations that act on it:
PELI3 (E3 ubiquitin-protein ligase pellino homolog 3) up-regulates ELK1 (indirect).
  Evidence (PMID 12874243; Homo sapiens): Pellino3 leads to activation of c-jun and elk-1, but not nf-kappab.

TNFRSF17 (Tumor necrosis factor receptor superfamily member 17) up-regulates ELK1 (indirect).
  Evidence (PMID 10903733; Homo sapiens): Bcma overexpression activates elk-1 nuclear factor

AKT (protein family: AKT1, AKT2, AKT3) up-regulates the activity of ELK1 by phosphorylation.
  Evidence (PMID 22085529; Homo sapiens): Both mitogen-activated protein kinase (MAPK)/extracellular-signal-regulated kinases (ERK) 1/2 and phosphatidylinositide-3-OH kinase (PI3K)/Akt pathways regulate activation of E-twenty-six (ETS)-like transcription factor 1 (Elk-1) in U138 glioblastoma cells. The phosphatidylinositide-3-OH kinase (PI3K)/Akt pathway was also involved in the Elk-1 activation. Activation of the Elk-1 led to an increased survival and a proliferative response with the EGF stimulation in the U138 glioblastoma cells.

ERK1/2 (protein family: MAPK3, MAPK1) up-regulates ELK1 by phosphorylation at Ser383 (IHFWSTLsPIAPRSP), Ser324 (RDLELPLsPSLLGGP), Thr336 (GGPGPERtPGSGSGS), Ser389 (LSPIAPRsPAKLSFQ), Ser422 (LSTPVVLsPGPQKP).
  Evidence (PMID 7618106; Homo sapiens): The tcf protein elk-1 is phosphorylated by the jnk and erk groups of mitogen-activated protein (map) kinases causing increased dna binding, ternary complex formation, and transcriptional activation
  Evidence (PMID 7889942; Homo sapiens): Erki phosphorylates five c-terminal sites in elk-i (s324, t336, s383, s389 and s422) with varying degrees of efficiency.

ERK1/2 (protein family: MAPK3, MAPK1) up-regulates the activity of ELK1 by phosphorylation.
  Evidence (PMID 23616010; Homo sapiens): Erk also undergoes rapid translocation into the nucleus, where it phosphorylates and activates a variety of transcription factor targets, including sp1, e2f, elk-1, and ap1.

Gbeta (protein family: GNB5, GNB3, GNB1, GNB2, GNB4) up-regulates ELK1 by phosphorylation.
  Evidence (PMID 7889942; Homo sapiens; inferred from 70% family members): Erki phosphorylates five c-terminal sites in elk-i (s324, t336, s383, s389 and s422) with varying degrees of efficiency.

MAPK1 (Mitogen-activated protein kinase 1) up-regulates the activity of ELK1 by phosphorylation at Ser383 (IHFWSTLsPIAPRSP), Ser389 (LSPIAPRsPAKLSFQ), Ser422 (LSTPVVLsPGPQKP), Ser324 (RDLELPLsPSLLGGP).
  Evidence (PMID 7889942; Mus musculus, NIH-3T3 cell): We demonstrate that elk-1, a protein closely related to p62tcf in function, is a nuclear target of two members of the map kinase family, erk1 and erk2, erk1 phosphorylates five c-terminal sites in elk-1 (s324,t336, s383, s389 and s422) with varying degrees of efficiency.
  Evidence (PMID 7889942; Mus musculus, NIH-3T3 cell): We demonstrate that elk-1, a protein closely related to p62tcf in function, is a nuclear target of two members of the map kinase family, erk1 and erk2, erki phosphorylates five c-terminal sites in elk-i (s324,t336, s383, s389 and s422) with varying degrees of efficiency.

MAPK1 (Mitogen-activated protein kinase 1) up-regulates ELK1 by phosphorylation at Thr336 (GGPGPERtPGSGSGS).
  Evidence (PMID 7889942; Mus musculus, NIH-3T3 cell): We demonstrate that elk-1, a protein closely related to p62tcf in function, is a nuclear target of two members of the map kinase family, erk1 and erk2, erki phosphorylates five c-terminal sites in elk-i (s324,t336, s383, s389 and s422) with varying degrees of efficiency.

MAPK14 (Mitogen-activated protein kinase 14) up-regulates ELK1 by phosphorylation at Ser389 (LSPIAPRsPAKLSFQ), Ser383 (IHFWSTLsPIAPRSP).
  Evidence (PMID 9130707; Homo sapiens): We demonstrate here that elk-1 is barely activated by a third subclass of map kinases (p38), most likely because the critical residues ser383 and ser389 are poorly phosphorylated by p38 map kinase.
  Evidence (PMID 20727996; Homo sapiens, breast cancer cell): Elk-1 is a member of the e-twenty-six (ets) domain superfamily of transcription factors and has been traditionally associated with mitogen-induced immediate early gene transcription upon phosphorylation by mitogen activated protein kinases (erk/mapk).
  Evidence (PMID 11145955; Homo sapiens, breast cancer cell, ovary): Subsequent studies with dominant negative elk-1, wild type, and variant gal4-elk-1 fusion proteins confirmed that phosphorylation of elk-1 at serines 383 and 389 in the c-terminal region of elk-1 is an important downstream target associated with activation of an sre by e2. Both e2 (er?-Dependent) and growth factors (er?-Independent) activated the sre in breast cancer cells via the ras/mapk pathway

MAPK3 (Mitogen-activated protein kinase 3) up-regulates ELK1 by phosphorylation at Ser389 (LSPIAPRsPAKLSFQ), Ser383 (IHFWSTLsPIAPRSP), Ser422 (LSTPVVLsPGPQKP), Ser324 (RDLELPLsPSLLGGP), Thr336 (GGPGPERtPGSGSGS).
  Evidence (PMID 7889942; Homo sapiens): Erki phosphorylates five c-terminal sites in elk-i (s324, t336, s383, s389 and s422) with varying degrees of efficiency.
  Evidence (PMID 7618106; Homo sapiens): The tcf protein elk-1 is phosphorylated by the jnk and erk groups of mitogen-activated protein (map) kinases causing increased dna binding, ternary complex formation, and transcriptional activation

MAPK8 (Mitogen-activated protein kinase 8) up-regulates ELK1 by phosphorylation at Ser383 (IHFWSTLsPIAPRSP).
  Evidence (PMID 8846788; Homo sapiens): However, both of these stimuli strongly activate two other mapks, jnk1 and jnk2, and stimulate elk-1 transcriptional activity and phosphorylation jnk phosphorylation sites include ser383 and ser389, the major residues whose phosphorylation is responsible for enhancement of elk-1 trascriptional activity.

MAPK8 (Mitogen-activated protein kinase 8) up-regulates the activity of ELK1 by phosphorylation at Ser389 (LSPIAPRsPAKLSFQ).
  Evidence (PMID 7651411; Homo sapiens, HeLa cell): However, both of these stimuli strongly activate two other mapks, jnk1 and jnk2, and stimulate elk-1 transcriptional activity and phosphorylation jnk phosphorylation sites include ser383 and ser389, the major residues whose phosphorylation is responsible for enhancement of elk-1 trascriptional activity.
  Evidence (PMID 8846788; Homo sapiens, HeLa cell): We find that the JNKs are the predominant Elk-1 activation domain kinases in extracts of UV-irradiated cells and that immunopurified JNK1/2 phosphorylate Elk-1 on the same major sites recognized by ERK1/2, that potentiate its transcriptional activity.

MAPK9 (Mitogen-activated protein kinase 9) up-regulates the activity of ELK1 by phosphorylation at Ser389 (LSPIAPRsPAKLSFQ).
  Evidence (PMID 8846788; Homo sapiens, HeLa cell): However, both of these stimuli strongly activate two other mapks, jnk1 and jnk2, and stimulate elk-1 transcriptional activity and phosphorylation jnk phosphorylation sites include ser383 and ser389, the major residues whose phosphorylation is responsible for enhancement of elk-1 trascriptional activity.

PRPF4B (Serine/threonine-protein kinase PRP4 homolog) up-regulates ELK1 by phosphorylation at Thr417 (ISVDGLStPVVLSPG).
  Evidence (PMID 10799319; Homo sapiens, brain, lung): Activated hprp4 phosphorylates residue thr-417 on elk-1 resulting in elk-1 activation.

RPS6KA5 (Ribosomal protein S6 kinase alpha-5) up-regulates ELK1 by phosphorylation at Ser383 (IHFWSTLsPIAPRSP).
  Evidence (PMID 11145955; Homo sapiens, breast cancer cell, ovary): Phosphorylation on ser383 and ser389 of elk-1 by mapk enhances this basal binding but, most importantly, elk-1 exhibits new interactions with p300.

TAOK2 (Serine/threonine-protein kinase TAO2) up-regulates the activity of ELK1 by phosphorylation at Ser383 (IHFWSTLsPIAPRSP).
  Evidence (PMID 12665513; Homo sapiens, HEK-293 cell): Transfection studies demonstrated that TAO2 stimulates phosphorylation of the TCF Elk1 on the major activating site, Ser383, and that TAO2 stimulates transactivation of Elk1 and the related TCF, Sap1.

HLX (H2.0-like homeobox protein) increases the expression of ELK1 by transcriptional regulation.
  Evidence (PMID 20008130; Homo sapiens, SGHPL-4 cell): In this study, we have identified cell cycle regulatory genes as downstream targets of the homeobox gene HLX in cultured trophoblast cells, namely RB1, MYC, EGR1, CDKN1C, ELK1, CCNB1, and JUN. RB1 and MYC mRNA expression was increased with HLX inactivation, whereas EGR1, CDKN1C, ELK1, CCNB1, and JUN mRNA expression was decreased compared with mock-transfected control cells.

FBXO25 (F-box only protein 25) destabilizes ELK1 by binding.
  Evidence (PMID 23940030; Homo sapiens, HEK-293 cell): The F-box protein FBXO25 promotes the proteasome-dependent degradation of ELK-1 protein. FBXO25 is one of the 69 known human F-box proteins that serve as specificity factors for a family of ubiquitin ligases composed of SKP1, Rbx1, Cullin1, and F-box protein (SCF1) that are involved in targeting proteins for degradation across the ubiquitin proteasome system. FBXO25 interacted with and mediated the ubiquitination and proteasomal degradation of ELK-1 in HEK293T cells.

Cullin 1-RBX1-Skp1 (complex: RBX1, SKP1, CUL1) destabilizes ELK1 by polyubiquitination.
  Evidence (PMID 23940030; Homo sapiens, HEK-293 cell): The F-box protein FBXO25 promotes the proteasome-dependent degradation of ELK-1 protein. FBXO25 is one of the 69 known human F-box proteins that serve as specificity factors for a family of ubiquitin ligases composed of SKP1, Rbx1, Cullin1, and F-box protein (SCF1) that are involved in targeting proteins for degradation across the ubiquitin proteasome system. FBXO25 interacted with and mediated the ubiquitination and proteasomal degradation of ELK-1 in HEK293T cells.